beta-D-GlcNAc-(1->3)-beta-D-Gal-(1->3)-alpha-D-GalNAc-(1->3)-alpha-D-GlcNAc-PP-undecaprenol (cpd47441) in ModelSEED biochemistry

formula C85H139N3O27P2, charge -2, mass 1696.984; SMILES CC(=O)N[C@H]1[C@H](O[C@H]2[C@@H](O)[C@@H](CO)O[C@@H](O[C@H]3[C@@H](O)[C@@H](CO)O[C@H](O[C@H]4[C@H](O)[C@@H](CO)O[C@@H](OP(=O)([O-])OP(=O)([O-])OC/C=C(/C)CC/C=C(/C)CC/C=C(/C)CC/C=C(/C)CC/C=C(/C)CC/C=C(/C)CC/C=C(/C)CC/C=C(/C)CC/C=C(/C)CC/C=C(/C)CCC=C(C)C)[C@@H]4NC(C)=O)[C@@H]3NC(C)=O)[C@@H]2O)O[C@H](CO)[C@@H](O)[C@@H]1O; InChIKey OJSVTHRQJKBPEZ-XPJUCLJSSA-L

Synonyms: N-acetyl-beta-D-glucosaminyl-(1->3)-beta-D-galactopyranosyl-(1->3)-N-acetyl-alpha-D-galactosaminyl-(1->3)-N-acetyl-alpha-D-glucosaminyl-diphospho-ditrans,octacis-undecaprenol

MetaCyc CPD-23830

Formed in:
- UDP-N-acetylglucosamine + beta-D-Gal-(1->3)-alpha-D-GalNAc-(1->3)-alpha-D-GlcNAc-PP-Und <=> UDP + H+ + beta-D-GlcNAc-(1->3)-beta-D-Gal-(1->3)-alpha-D-GalNAc-(1->3)-alpha-D-GlcNAc-PP-undecaprenol (rxn60556)
Consumed in:
- UDP-glucose + beta-D-GlcNAc-(1->3)-beta-D-Gal-(1->3)-alpha-D-GalNAc-(1->3)-alpha-D-GlcNAc-PP-undecaprenol <=> UDP + H+ + alpha-D-Glc-(1->4)-[beta-D-GlcNAc-(1->3)]-beta-D-Gal-(1->3)-alpha-D-GalNAc-(1->3)-alpha-D-GlcNAc-PP-undecaprenol (rxn58235)